HutC regulon
Marinomonas sp. MWYL1, RegPrecise 3

Biological process: Histidine utilization
Effector: cis-Urocanic acid
Regulator family: GntR/Others
Regulator locus tag: Mmwyl1_3905
Regulog: HutC - Oceanospirillales/Alteromonadales
Regulator type: Transcription factor
Regulation mode: repressor
Size: 8 genes in 4 operons
Method: comparative genomics reconstruction; positions are relative to the first gene's start codon

Regulated operons:
Operon hutU-hutH-hutI-hutG
  Sites: TATAATGTATATACAAGTAT at -257 (score 5.6); GTAATTGTATATACATGTTC at -73 (score 5.1)
  hutU (Mmwyl1_3902): Urocanate hydratase (EC 4.2.1.49)
  hutH (Mmwyl1_3901): Histidine ammonia-lyase (EC 4.3.1.3)
  hutI (Mmwyl1_3900): Imidazolonepropionase (EC 3.5.2.7)
  hutG (Mmwyl1_3899): N-formylglutamate deformylase (EC 3.5.1.68)
Operon hutC
  Site: CTAGATGTATAGACAAGTTG at -73 (score 4.5)
  hutC (Mmwyl1_3905): Histidine utilization repressor, GntR family
Operon hutF-hutD
  Sites: GAACATGTATATACAATTAC at -249 (score 5.1); ATACTTGTATATACATTATA at -65 (score 5.3)
  hutF (Mmwyl1_3903): Formiminoglutamic iminohydrolase (EC 3.5.3.13)
  hutD (Mmwyl1_3904): protein related to histidine degradation
Operon COG3314
  Sites: TGCTATGTATAGACAACCTT at -212 (score 4); TAATATGTATATACATGTTG at -4 (score 5.1)
  COG3314 (Mmwyl1_2465): Predicted histidine uptake transporter
